Organism: Aspergillus niger

Member: Alpha,alpha-trehalose-phosphate synthase [UDP-forming] 1, gene tpsA, UniProt Q00075, EC 2.4.1.15
  D-glucose 6-phosphate + UDP-alpha-D-glucose = alpha,alpha-trehalose 6-phosphate + UDP + H(+) [RHEA:18889] PMID:9006911
  Evidence for the pathway: curator inference
Member: Alpha,alpha-trehalose-phosphate synthase [UDP-forming] 2, gene tpsB, UniProt Q00217, EC 2.4.1.15
  D-glucose 6-phosphate + UDP-alpha-D-glucose = alpha,alpha-trehalose 6-phosphate + UDP + H(+) [RHEA:18889]
  Function: Synthase catalytic subunit of the trehalose synthase complex that catalyzes the production of trehalose from glucose-6-phosphate and UDP-alpha-D-glucose in a two step process.
  Evidence for the pathway: curator inference

Pathway: Carbohydrate biosynthesis in Aspergillus niger.
